SynGO synapse annotation of Taok2
Organism: Rattus norvegicus
Type: Gene Ontology causal activity model
Rationale: Fig.5: "Homophilic Interaction of Arcadlin Causes Internalization via the Activation of Arcadlin-TAO2β-p38 MAPK Signaling Pathway" Fig.6: "Feed-Back Phosphorylation of TAO2β at Ser1038 by p38 MAPK Is Essential for the Endocytosis of Arcadlin" Fig.7: "The Arcadlin-TAO2β-p38 MAPK Pathway Mediates the Internalization of N-Cadherin" TAO2 beta-isoform protein binds to Arcadlin and is needed for the endocytosis of the Arcadlin protein. The Arcadlin protein regulates synapse adhesion via endocytosis of N-cadherin (see Fig.2+3+7).. Experimental description: - Tissues were from acad-/- mice (Fig.3, Fig.7, Fig.8) - Overexpressed TAO2beta protein is of rat species: "We have deposited the sequence for the new isoform of TAO2 kinase (=TAO2β) into DDBJ (http://www.ddbj.nig.ac.jp/). The accession number is AB290408."

Annotated activities:
1. activity of Taok2 [cell fractionation, cell-based assay, confocal microscopy, over expression analysis, qualitative western immunoblotting: PMID 17988630]
   part of: regulation of synaptic membrane adhesion (occurs in glutamatergic synapse (part of hippocampal formation)) [PMID 17988630]

Gene products: Taok2